SynGO synapse annotation of Rab6a
Organism: Rattus norvegicus
Type: Gene Ontology causal activity model
Rationale: Quantitative mass spectrometry and immunoblotting of highly purified synaptic vesicles from the rat brain indicate that Rab6a copurifies with synaptic vesicles. The SV/homogenate enrichment ratios of Rab6A and 6B are 1.68 (WB) and 2.59 and 3.37 (iTRAQ), respectively in the Pavlos paper. However, no co-localisation of either rabs with synaptophysin puncta was observed (Table 1). I used the term co-purify rather than enrichment to more strictly distinguish if a protein is just present in a biochemical fractionation versus if additional evidence is available to support that it is also spatially present or enriched in the SVs by microscopic methods.. Experimental description: Legend to Figure 2 "Enrichment profiles of Rab GTPases on purified SVs isolated from rat brain homogenates, determined by quantitative immunoblotting"

Annotated activities:
1. activity of Rab6a [cell fractionation, immunodetection assay, mass spectrometry, qualitative western immunoblotting: PMID 20926670]
   occurs in: presynapse (part of cerebral hemisphere) [PMID 20926670]

Gene products: Rab6a